Fructose-bisphosphate aldolase (UniProt A4UCS9, HMDBP10662)

Organism: Homo sapiens
Type: enzyme
General function: Involved in fructose-bisphosphate aldolase activity
Specific function: D-fructose 1,6-bisphosphate = glycerone phosphate + D-glyceraldehyde 3-phosphate
Domains: Glycolytic (PF00274)

Associated metabolites
Fructose 1,6-bisphosphate

Gene Ontology
Function: aldehyde-lyase activity; fructose-bisphosphate aldolase activity; carbon-carbon lyase activity; lyase activity; catalytic activity
Process: glycolysis; glucose catabolic process; glucose metabolic process; hexose metabolic process; monosaccharide metabolic process; alcohol metabolic process; small molecule metabolic process; metabolic process